MNXR149251: (2S)-[(R)-hydroxy(phenyl)methyl]succinyl-CoA:NAD+ oxidoreductase

Reaction: NADH (MNXM10) + (S)-2-Benzoylsuccinyl-CoA (MNXM1370286) = 4 H(+) (MNXM1) + (2S)-[(R)-hydroxy(phenyl)methyl]succinyl-CoA (MNXM734594) + NAD(+) (MNXM8)
Mass and charge balanced.
EC numbers: 1.1.1.429 ((2S)-[(R)-hydroxy(phenyl)methyl]succinyl-CoA dehydrogenase)

The same reaction in each source database:
- KEGG R05575 ((2S)-[(R)-hydroxy(phenyl)methyl]succinyl-CoA:NAD+ oxidoreductase): (2S)-[(R)-Hydroxy(phenyl)methyl]succinyl-CoA + NAD+ <=> (S)-2-Benzoylsuccinyl-CoA + NADH + H+
